Candidate Homo sapiens genes, from OCR of the figure and alias matching: RHOA, CDH1, CDH2, NOTCH1, MMP9, BCL2, CCND1, PSC

Caption: Molecular mechanism of activated platelets inducing malignant phenotype of PC cells. PDGFR activated by PDGF induces the phosphorylation of tyrosine residue in the intracellular domain, activating the Hippo/Yes-associated protein signaling pathway and promoting MCL-1, N-cadherin and inhibiting E-cadherin (red arrow). Notch-1 is promoted by activated PDGFR and releases intracellular domain of Notch 1 (NICD), which enters the nucleus and increases the expression of Bcl2, Cyclin D1 and NF-κB. NF-κB promotes the expression of MMP9 and VEGF by binding nuclear genes (blue arrow). Activated PDGFR induces phosphorylation of MUC1CT and Src, phosphorylation of Src induces phosphorylation of β-catenin, and the combination of phosphorylated MUC1CT and β-catenin enhances the invasion of PC cells (pink arrow). PDGF induces PSC to proliferate and secrete collagen, thereby aggravating pancreatic fibrosis. The deletion of p53 and the mutation of K-ras not only inhibits the binding of p73 and NY-F, so that the activation of PDGFR is not inhibited, but also induces β-catenin phosphorylation through Src phosphorylation to promote the expression of PDGF (black arrow). Activated TGF-βR promotes the expression of Smad, and the Smad protein enters the nucleus to promote the expression of CDD and Slug (green arrow). VEGF induces the proliferation and remodeling of endothelial cells in the TME.
Paper: Challenges and Opportunities Associated With Platelets in Pancreatic Cancer. Zhou Chen, et al. Front Oncol. 2022;12:850485. PMC9039220, F3
Pathway figure: Challenges and Opportunities Associated With Platelets in Pancreatic Cancer
